The Different Roles of Glucocorticoids in the Hippocampus and Hypothalamus in Chronic Stress-Induced HPA Axis Hyperactivity
The Different Roles of Glucocorticoids in the Hippocampus and Hypothalamus in Chronic Stress-Induced HPA Axis Hyperactivity. Li-Juan Zhu, et al. PLoS One. 2014;9(5):e97689. PMC4022669, F8

(A) An overview of the design to compare the roles of glucocorticoids in the hippocampus and hypothalamus in HPA axis hyperactivity and depressive-like behaviors. (B) A model describing the different roles of glucocorticoids in the hippocampus and hypothalamus in depression. The Acute stress stimulates glucocorticoids synthesis and releasing in adrenal cortex. Under acute stressful state, when glucocorticoids arriving in the hippocampus or hypothalamus, glucocorticoids exerts negative regulation of the synthesis of CRF in PVN neurons by GR. Under chronic stressful state, glucocorticoids in the hippocampus impair the negative feedback modulation of the synthesis of CRF in PVN neurons in the hypothalamus by disrupting hippocampal GR. However, glucocorticoids in the hypothalamus still exert negative regulation on the synthesis of CRF in PVN neurons. Glucocorticoids in the hippocampus disrupt GR function through MR-nNOS-NO pathway. (−) exerting negative regulation of HPA axis activity; (+) exerting positive regulation of HPA axis activity.
